Enzyme: indoleacetate decarboxylase
EC 4.1.1.115
Class: Lyases > Carbon-carbon lyases > Carboxy-lyases
Systematic name: (1H-indol-3-yl)acetate carboxy-lyase (skatole-forming)
Also called: IAD

## Reaction
* (1H-indol-3-yl)acetate = skatole + CO2

## Reactions in KEGG
* Indole-3-acetate <=> Skatole + CO2 (R12303)

## Substrates
* (1H-indol-3-yl)acetate

## Products
* skatole; CO2

## Pathways
* Tryptophan metabolism (map00380)

## Comment
* This glycyl radical enzyme has been isolate from a number of bacterial species. Skatole contributes to the characteristic smell of animal faeces.

## Orthologs
* indoleacetate decarboxylase (iad, K23384)

## History
* EC 4.1.1.115 created 2019

## References
* Liu D et al. Indoleacetate decarboxylase is a glycyl radical enzyme catalysing the formation of malodorant skatole. Nat Commun 9:4224 (2018) PMID:30310076
